MIBiG BGC0001072: simocyclinone D8

Organism: Streptomyces antibioticus (NCBI taxon 1890)
Biosynthetic class: PKS, Type I; saccharide (glycosyltransferase simB7; sugar subcluster simB5, simB4, simB3); other, aminocoumarin
Locus: AF324838.2. Evidence linking the locus to the compound: Knock-out studies
Annotation: completeness complete, quality questionable.

Compounds
- simocyclinone D8: C46H42ClNO18, 931.2090 Da; SMILES C[C@H]1O[C@H](C[C@@H](OC(=O)\C=C\C=C\C=C\C=C\C(=O)NC2=C(O)C3=C(OC2=O)C(Cl)=C(O)C=C3)[C@@H]1OC(C)=O)C1=CC=C2C(=O)C34OC3(C(O)CC3(O)CC(C)=CC(=O)C43O)C(O)C2=C1O; bioactivity: antibacterial, cytotoxic, inhibitor; database ids npatlas:NPA08898, pubchem:54736483, chembl:CHEMBL1235969

Assembly line
Module 0 on simC1A (PKS modular): ketosynthase - acyltransferase - ACP
Module 1 on simC1A (PKS modular): ketosynthase - acyltransferase - ketoreductase - dehydratase - ACP
Module 2 on simC1A (PKS modular): ketosynthase - acyltransferase - ketoreductase - ACP
Module 3 on simC1B (PKS modular): ketosynthase - acyltransferase - ketoreductase - dehydratase - enoylreductase - ACP
Module 4 on simC1C (PKS modular): ketosynthase - acyltransferase - ACP

Genes, in cluster order
- AEU17883.1: putative acyl carrier protein. predicted role: biosynthetic, additional; domain order PP-binding
- AEU17884.1: 3-oxo-ACP synthase II. predicted role: biosynthetic; domains ketoacyl-synt, t2fas
- AEU17885.1: 3-oxo-ACP synthase II. predicted role: biosynthetic; domain order PKS_KS(Iterative-KS)
- simB7 (AEU17886.1): putative glycosyl transferase. predicted role: biosynthetic, additional; domains MGT
- simB5 (AEU17887.1): putative 4-ketoreductase. predicted role: biosynthetic, additional; domains RmlD_sub_bind
- simB4 (AEU17888.1): putative 3-ketoreductase. predicted role: biosynthetic, additional
- simX5 (AEU17889.1): putative 3-oxo-ACP synthase. predicted role: biosynthetic, additional
- simX7 (AEU17890.1): hypothetical protein
- simReg3 (AEU17891.1): putative regulator MarR/SlyA family
- simC7 (AEU17892.1): putative hydroxylase/dehydratase. role: tailoring (shown by heterologous expression)
- simX3 (AEU17893.1): hypothetical protein
- simC6 (AEU17894.1): putative halogenase. predicted role: biosynthetic, additional; domains Trp_halogenase
- simEx2 (AEU17895.1): putative Na/H antiporter. predicted role: transport
- simA13 (AEU17896.1): putative P450 oxygenase. predicted role: biosynthetic, additional; domains p450
- simC1B (AEU17897.1): putative type I PKS. predicted role: biosynthetic; domain order PKS_Docking_Nterm - PKS_KS(Modular-KS) - PKS_AT - PKS_DH - PKS_ER - PKS_KR - PKS_PP - PKS_Docking_Cterm
- simC1C (AEU17898.1): putative type I PKS. predicted role: biosynthetic; domain order PKS_Docking_Nterm - PKS_KS(Modular-KS) - PKS_AT - PKS_PP - Thioesterase
- simC1A (AEU17899.1): putative type I PKS. predicted role: biosynthetic; domain order PKS_KS(Hybrid-KS) - PKS_AT - PKS_PP - PKS_KS(Modular-KS) - PKS_AT - PKS_DH - PKS_KR - PKS_PP - PKS_KS(Modular-KS) - PKS_AT - PKS_KR - ACP - PKS_Docking_Cterm
- simC2 (AEU17900.1): putative thioesterase. predicted role: biosynthetic, additional; domain order Thioesterase
- simX8 (AEU17901.1): hypothetical protein
- simA7 (AAK06782.1): putative oxygenase SimA7. predicted role: biosynthetic, additional
- simA4 (AAK06783.1): putative cyclase SimA4. predicted role: biosynthetic, additional
- simA1 (AAK06784.1): putative ketosynthase SimA1. predicted role: biosynthetic; domain order PKS_KS(Iterative-KS)
- simA2 (AAK06785.1): putative ketosynthase SimA2. predicted role: biosynthetic; domain order PKS_KS(Iterative-KS)
- simA3 (AAK06786.1): putative acyl carrier protein SimA3. predicted role: biosynthetic, additional; domain order ACP
- simA6 (AAK06787.1): putative ketoreductase SimA6. predicted role: biosynthetic, additional; domain order PKS_KR
- simA5 (AAK06788.1): putative cyclase/dehydrase SimA5. predicted role: biosynthetic, additional; domain order Polyketide_cyc2 - Polyketide_cyc2
- simA8 (AAK06789.1): putative oxygenase SimA8. predicted role: biosynthetic, additional
- simA9 (AAK06790.1): putative reductase SimA9. predicted role: biosynthetic, additional; domain order PKS_KR
- simA10 (AAK06791.1): putative reductase SimA10
- simA11 (AAK06792.1): putative phosphopantheine-transferase SimA11. predicted role: biosynthetic, additional; domain order ACPS
- simA12 (AAK06793.1): putative decarboxylase SimA12. predicted role: biosynthetic, additional
- simX2 (AAK06794.1): SimX2
- simC3 (AAK06795.1): putative thioesterase SimC3. predicted role: biosynthetic, additional; domain order Thioesterase
- simC4 (AAK06796.1): putative dioxygenase SimC4
- simC5 (AAK06797.1): putative alcohol dehydrogenase SimC5. predicted role: biosynthetic, additional; domains Aldedh
- SimR (AAK06798.1): transcriptional repressor of transporter SimX. role: regulation (shown by other in vivo study; activity assay)
- SimX (AAK06799.1): simocyclinone-specific efflux pump. role: transport (shown by other in vivo study)
- simX4 (AAK06800.1): SimX4
- simC8 (AAK06801.1): putative phosphopantetheinyl transferase SimC8. predicted role: biosynthetic, additional; domain order ACPS
- simD3 (AAK06802.1): putative 3-keto-acyl-reductase SimD3. predicted role: biosynthetic; domains novK
- SimL (AAK06803.1): aminocoumarin ligase. role: scaffold biosynthesis (shown by knock-out; activity assay); domain order AMP-binding
- SimH (AAK06804.1): Tyroxyl-AMP-forming enzyme. role: precursor biosynthesis (shown by activity assay); domain order Cglyc - AMP-binding - PCP
- simD1 (AAK06805.1): putative cytochrome P450 oxidase SimD1. predicted role: biosynthetic; domains novI, p450
- SimY (AAK06806.1): MbtH-like protein. role: precursor biosynthesis (shown by activity assay)
- simD2 (AAK06807.1): putative 3-keto-acyl-reductase SimD2. predicted role: biosynthetic; domain order PKS_KR
- simReg1 (AAK06808.1): regulator. role: regulation (shown by knock-out; other in vivo study)
- simD4 (AAK06809.1): putative 3-keto-acyl-reductase SimD4. predicted role: biosynthetic, additional; domain order PKS_KR
- simB3 (AAK06810.1): putative dNDP-4-keto-6-deoxy-glucose-2,3-dehydratase SimB3. role: scaffold biosynthesis (shown by knock-out)
- simB6 (AAK06811.1): putative acetyl transferase SimB6. predicted role: biosynthetic, additional; domains Transferase
- simX6 (AAK06812.1): SimX6

References: PMID 24594357, PMID 22867097, PMID 22214346, PMID 21890635, PMID 21835774, PMID 15728908, PMID 12115055, PMID 12014451, PMID 12014446, PMID 11959542, PMID 11780784, PMID 21354180, PMID 19460097, PMID 19965760, PMID 19858260, PMID 19652356, PMID 19273673, PMID 19132295, PMID 15812631, PMID 11079799, PMID 15779922, PMID 25861759